A KEGG ortholog group

Name of this ortholog: universal stress protein D
KEGG ortholog K14065
Symbol: uspD

Genes in model organisms
- Escherichia coli K-12 MG1655: uspD
